Reactions with no subsystem in a member of a kefir microbial community (part 4 of 8)
Subsystem of Blasche2021 - Metabolic cooperation and spatiotemporal niche partitioning in a kefir microbial community (BioModels MODEL2204300001), a genome-scale metabolic model of a member of a kefir microbial community. It holds 1102 reactions and 542 genes.

- 3'-Phosphoadenylyl sulfate + Reduced thioredoxin -> 2 H+ + Adenosine 3',5'-bisphosphate + Sulfite + Oxidized thioredoxin in the cytosol. Phosphoadenylyl-sulfate reductase (thioredoxin) (EC 1.8.4.8), encoded by G_PROKKA_00243 or G_PROKKA_01675 or (G_PROKKA_00243 and G_PROKKA_01675).
- ADP + Reduced thioredoxin -> DADP + H2O + Oxidized thioredoxin in the cytosol. Ribonucleoside-diphosphate reductase (ADP) (EC 1.17.4.1), encoded by G_PROKKA_01675 or (G_PROKKA_00403 and G_PROKKA_00429) or (G_PROKKA_00403 and G_PROKKA_00429 and G_PROKKA_01675).
- ATP + DAMP <-> ADP + DADP in the cytosol. Deoxyadenylate kinase (EC 2.7.4.3), encoded by G_PROKKA_00106 or G_PROKKA_00339.
- ATP + DADP <-> ADP + DATP in the cytosol. Nucleoside-diphosphate kinase (ATP:dADP) (EC 2.7.4.6), encoded by G_PROKKA_01213.
- DATP + H2O -> DAMP + H+ + Diphosphate in the cytosol. Nucleoside triphosphate pyrophosphorylase (datp) (EC 3.6.1.19), encoded by G_PROKKA_01162.
- GDP + Reduced thioredoxin -> DGDP + H2O + Oxidized thioredoxin in the cytosol. Ribonucleoside-diphosphate reductase (GDP) (EC 1.17.4.1), encoded by G_PROKKA_01675 or (G_PROKKA_00403 and G_PROKKA_00429) or (G_PROKKA_00403 and G_PROKKA_00429 and G_PROKKA_01675).
- ATP + DGMP <-> ADP + DGDP in the cytosol. Deoxyguanylate kinase (dGMP:ATP) (EC 2.7.4.8), encoded by G_PROKKA_00786.
- ATP + DGDP <-> ADP + DGTP in the cytosol. Nucleoside-diphosphate kinase (ATP:dGDP) (EC 2.7.4.6), encoded by G_PROKKA_01213.
- DGTP + H2O -> DGMP + H+ + Diphosphate in the cytosol. Nucleoside triphosphate pyrophosphorylase (dgtp) (EC 3.6.1.19), encoded by G_PROKKA_00453 or G_PROKKA_01162.
- DGTP + H2O -> Deoxyguanosine + Inorganic triphosphate in the cytosol. Nucleoside triphosphate tripolyhydrolase (EC 3.1.5.1), encoded by G_PROKKA_00348.
- ATP + Deoxyguanosine -> ADP + DGMP + H+ in the cytosol. Deoxyguanosine kinase (EC 2.7.1.113, 2.7.1.145, 2.7.1.74), no gene assigned.
- H2O + Inorganic triphosphate -> H+ + Phosphate + Diphosphate in the cytosol. Inorganic triphosphatase (EC 3.6.1.25), encoded by G_PROKKA_01674.
- CDP + Reduced thioredoxin -> DCDP + H2O + Oxidized thioredoxin in the cytosol. Ribonucleoside-diphosphate reductase (CDP) (EC 1.17.4.1), encoded by G_PROKKA_01675 or (G_PROKKA_00403 and G_PROKKA_00429) or (G_PROKKA_00403 and G_PROKKA_00429 and G_PROKKA_01675).
- ATP + DCMP <-> ADP + DCDP in the cytosol. Cytidylate kinase (dCMP) (EC 2.7.4.25), encoded by G_PROKKA_00874.
- ATP + DCDP <-> ADP + DCTP in the cytosol. Nucleoside-diphosphate kinase (ATP:dCDP) (EC 2.7.4.6), encoded by G_PROKKA_01213.
- DCTP + H+ + H2O -> DUTP + Ammonium in the cytosol. DCTP deaminase (EC 3.5.4.13), encoded by G_PROKKA_00767.
- DUTP + H2O -> DUMP + H+ + Diphosphate in the cytosol. DUTP diphosphatase (EC 3.6.1.23), encoded by G_PROKKA_01162 or G_PROKKA_01320.
- DCMP + H+ + H2O <-> DUMP + Ammonium in the cytosol. DCMP deaminase (EC 3.5.4.12), no gene assigned.
- DUMP + 5,10-Methylenetetrahydrofolate -> 7,8-Dihydrofolate + DTMP in the cytosol. Thymidylate synthase (EC 2.1.1.45), encoded by G_PROKKA_01606 or G_PROKKA_01685.
- ATP + DTMP <-> ADP + DTDP in the cytosol. DTMP kinase (EC 2.7.4.9), encoded by G_PROKKA_00609.
- ATP + DTDP <-> ADP + DTTP in the cytosol. Nucleoside-diphosphate kinase (ATP:dTDP) (EC 2.7.4.6), encoded by G_PROKKA_01213.
- DTTP + H2O -> DTMP + H+ + Diphosphate in the cytosol. Nucleoside triphosphate pyrophosphorylase (dttp) (EC 3.6.1.19), encoded by G_PROKKA_01162.
- ATP + DUMP <-> ADP + DUDP in the cytosol. Uridylate kinase (dUMP) (EC 2.7.4.9), encoded by G_PROKKA_00029.
- ATP + DUDP <-> ADP + DUTP in the cytosol. Nucleoside-diphosphate kinase (ATP:dUDP) (EC 2.7.4.6), encoded by G_PROKKA_01213.
- DCTP + H2O -> DCMP + H+ + Diphosphate in the cytosol. Nucleoside triphosphate pyrophosphorylase (dctp) (EC 3.6.1.65), encoded by G_PROKKA_00453 or G_PROKKA_01162.
- Reduced thioredoxin + UDP -> DUDP + H2O + Oxidized thioredoxin in the cytosol. Ribonucleoside-diphosphate reductase (UDP) (EC 1.17.4.1), encoded by G_PROKKA_01675 or (G_PROKKA_00403 and G_PROKKA_00429) or (G_PROKKA_00403 and G_PROKKA_00429 and G_PROKKA_01675).
- Hydrogen peroxide + Reduced thioredoxin -> 2 H2O + Oxidized thioredoxin in the cytosol. Hydrogen peroxide reductase (thioredoxin) (EC 1.11.1.16), encoded by G_PROKKA_00267 or G_PROKKA_01228 or (G_PROKKA_00267 and G_PROKKA_01675).
- 5-Methyltetrahydrofolate + L-Homocysteine -> L-Methionine + 5,6,7,8-Tetrahydrofolate in the cytosol. METS (EC 2.1.1.13), encoded by G_PROKKA_01646.
- Glyceraldehyde 3-phosphate + H+ + Pyruvate -> CO2 + 1-deoxy-D-xylulose 5-phosphate in the cytosol. 1-deoxy-D-xylulose 5-phosphate synthase (EC 2.2.1.7), encoded by G_PROKKA_01009.
- 1-deoxy-D-xylulose 5-phosphate + H+ + NADPH -> 2-C-methyl-D-erythritol 4-phosphate + NADP+ in the cytosol. 1-deoxy-D-xylulose reductoisomerase (EC 1.1.1.267), encoded by G_PROKKA_00033.
- 2-C-methyl-D-erythritol 4-phosphate + CTP + H+ -> 4-(cytidine 5'-diphospho)-2-C-methyl-D-erythritol + Diphosphate in the cytosol. 2-C-methyl-D-erythritol 4-phosphate cytidylyltransferase (EC 2.7.7.60), encoded by G_PROKKA_00553.
- 4-(cytidine 5'-diphospho)-2-C-methyl-D-erythritol + ATP -> 2-phospho-4-(cytidine 5'-diphospho)-2-C-methyl-D-erythritol + ADP + H+ in the cytosol. 4-(cytidine 5'-diphospho)-2-C-methyl-D-erythritol kinase (EC 2.7.1.148), encoded by G_PROKKA_01811.
- 2-phospho-4-(cytidine 5'-diphospho)-2-C-methyl-D-erythritol -> 2-C-methyl-D-erythritol 2,4-cyclodiphosphate + CMP in the cytosol. 2-C-methyl-D-erythritol 2,4-cyclodiphosphate synthase (EC 4.6.1.12), encoded by G_PROKKA_01214.
- 2-C-methyl-D-erythritol 2,4-cyclodiphosphate + H+ -> 1-hydroxy-2-methyl-2-(E)-butenyl 4-diphosphate + H2O in the cytosol. 2C-methyl-D-erythritol 2,4 cyclodiphosphate dehydratase, encoded by G_PROKKA_00276.
- H+ + 1-hydroxy-2-methyl-2-(E)-butenyl 4-diphosphate + NADH -> Dimethylallyl diphosphate + H2O + NAD+ in the cytosol. 1-hydroxy-2-methyl-2-(E)-butenyl 4-diphosphate reductase (dmpp) (EC 1.17.1.2), encoded by G_PROKKA_00873.
- Dimethylallyl diphosphate + Isopentenyl diphosphate -> Geranyl diphosphate + Diphosphate in the cytosol. Dimethylallyltranstransferase (EC 2.5.1.1), encoded by G_PROKKA_01663.
- Geranyl diphosphate + Isopentenyl diphosphate -> Farnesyl diphosphate + Diphosphate in the cytosol. Geranyltranstransferase (EC 2.5.1.10), encoded by G_PROKKA_01663.
- Farnesyl diphosphate + 7 Isopentenyl diphosphate -> 7 Diphosphate + All trans Decaprenyl diphosphate in the cytosol. Decaprenyl synthase (EC 2.5.1.91), encoded by G_PROKKA_00031.
- Isopentenyl diphosphate + All trans Decaprenyl diphosphate -> Diphosphate + Undecaprenyl diphosphate in the cytosol. Undecaprenyl-diphosphate synthase, encoded by G_PROKKA_00031.
- H2O + Undecaprenyl diphosphate -> H+ + Phosphate + Undecaprenyl phosphate in the cytosol. Undecaprenyl-diphosphatase, encoded by G_PROKKA_01017.
- Undecaprenyl phosphate + UDP-N-acetylmuramoyl-L-alanyl-D-glutamyl-meso-2,6-diaminopimeloyl-D-alanyl-D-alanine -> Undecaprenyl-diphospho-N-acetylmuramoyl-L-alanyl-D-glutamyl-meso-2,6-diaminopimeloyl-D-alanyl-D-alanine + UMP in the cytosol. Phospho-N-acetylmuramoyl-pentapeptide-transferase (meso-2,6-diaminopimelate) (EC 2.7.8.13), encoded by G_PROKKA_01522.
- UDP-N-acetyl-D-glucosamine + Undecaprenyl-diphospho-N-acetylmuramoyl-L-alanyl-D-glutamyl-meso-2,6-diaminopimeloyl-D-alanyl-D-alanine -> H+ + Undecaprenyl-diphospho-N-acetylmuramoyl-(N-acetylglucosamine)-L-ala-D-glu-meso-2,6-diaminopimeloyl-D-ala-D-ala + UDP in the cytosol. UDP-N-acetylglucosamine-N-acetylmuramyl-(pentapeptide)pyrophosphoryl-undecaprenol N-acetylglucosamine transferase (EC 2.4.1.227), encoded by G_PROKKA_00630.
- Farnesyl diphosphate + 5 Isopentenyl diphosphate -> All-trans-Octaprenyl diphosphate + 5 Diphosphate in the cytosol. Octaprenyl pyrophosphate synthase (EC 2.5.1.90), encoded by G_PROKKA_01331.
- 1,4-Dihydroxy-2-naphthoate + All-trans-Octaprenyl diphosphate -> 2-Demethylmenaquinone 8 + CO2 + H+ + Diphosphate in the cytosol. 1,4-dihydroxy-2-naphthoate octaprenyltransferase, encoded by G_PROKKA_01332.
- 1,4-Dihydroxy-2-naphthoate + H+ + All-trans-Octaprenyl diphosphate -> 2-Demethylmenaquinol 8 + CO2 + Diphosphate in the cytosol. 1,4-dihydroxy-2-naphthoate octaprenyltransferase (EC 2.5.1.74), encoded by G_PROKKA_01332.
- 4-Hydroxybenzoate + All-trans-Octaprenyl diphosphate -> 3-Octaprenyl-4-hydroxybenzoate + Diphosphate in the cytosol. Hydroxybenzoate octaprenyltransferase (EC 2.5.1.39), encoded by G_PROKKA_01021.
- 3-Octaprenyl-4-hydroxybenzoate + H+ -> 2-Octaprenylphenol + CO2 in the cytosol. Octaprenyl-hydroxybenzoate decarboxylase (EC 4.1.1.98), no gene assigned.
- 2-Octaprenylphenol + 0.5 O2 -> 2-Octaprenyl-6-hydroxyphenol in the cytosol. 2-Octaprenylphenol hydroxylase, encoded by G_PROKKA_00149.
- Farnesyl diphosphate + 8 Isopentenyl diphosphate -> 8 Diphosphate + Undecaprenyl diphosphate in the cytosol. Undecaprenyl diphosphate synthase (EC 2.5.1, 2.5.1.31, 2.5.1.), encoded by G_PROKKA_00031.
- H+ + 1-hydroxy-2-methyl-2-(E)-butenyl 4-diphosphate + NADH -> H2O + Isopentenyl diphosphate + NAD+ in the cytosol. 1-hydroxy-2-methyl-2-(E)-butenyl 4-diphosphate reductase (ipdp) (EC 1.17.1.2), encoded by G_PROKKA_00787 or G_PROKKA_00873.
- 2-C-methyl-D-erythritol 2,4-cyclodiphosphate + NADH -> 1-hydroxy-2-methyl-2-(E)-butenyl 4-diphosphate + H2O + NAD+ in the cytosol. 2C-methyl-D-erythritol 2,4 cyclodiphosphate dehydratase, encoded by G_PROKKA_00276.
- 2-C-methyl-D-erythritol 2,4-cyclodiphosphate + 2 Flavodoxin reduced + H+ -> 2 Flavodoxin semi oxidized + 1-hydroxy-2-methyl-2-(E)-butenyl 4-diphosphate + H2O in the cytosol. 2C-methyl-D-erythritol 2,4 cyclodiphosphate dehydratase, encoded by G_PROKKA_00276.
- 2 Flavodoxin semi oxidized + NADPH -> 2 Flavodoxin reduced + H+ + NADP+ in the cytosol. Flavodoxin reductase (NADPH), encoded by G_PROKKA_00285.
- ATP + 2 Flavodoxin reduced + 2 H+ -> DATP + 2 Flavodoxin semi oxidized + H2O in the cytosol. Ribonucleoside-triphosphate reductase (ATP) (flavodoxin), encoded by G_PROKKA_00285.
- 2 Flavodoxin reduced + GTP + 2 H+ -> DGTP + 2 Flavodoxin semi oxidized + H2O in the cytosol. Ribonucleoside-triphosphate reductase (GTP) (flavodoxin), encoded by G_PROKKA_00285.
- CTP + 2 Flavodoxin reduced + 2 H+ -> DCTP + 2 Flavodoxin semi oxidized + H2O in the cytosol. Ribonucleoside-triphosphate reductase (CTP) (flavodoxin), encoded by G_PROKKA_00285.
- 2 Flavodoxin reduced + 2 H+ + UTP -> DUTP + 2 Flavodoxin semi oxidized + H2O in the cytosol. Ribonucleoside-triphosphate reductase (UTP) (flavodoxin), encoded by G_PROKKA_00285.
- 1-deoxy-D-xylulose 5-phosphate + NAD+ + O-Phospho-4-hydroxy-L-threonine -> CO2 + H+ + 2 H2O + NADH + Pyridoxine 5'-phosphate + Phosphate in the cytosol. Pyridoxine 5'-phosphate synthase, encoded by G_PROKKA_00354 and G_PROKKA_01461.
- O2 + Pyridoxine 5'-phosphate -> Hydrogen peroxide + Pyridoxal 5'-phosphate in the cytosol. Pyridoxine 5'-phosphate oxidase (EC 1.4.3.5), encoded by G_PROKKA_00068.
- D-Alanine + Pyridoxal 5'-phosphate -> Pyridoxamine 5'-phosphate + Pyruvate in the cytosol. D-alanine transaminase, encoded by G_PROKKA_00669.
- H2O + O2 + Pyridoxamine 5'-phosphate -> Hydrogen peroxide + Ammonium + Pyridoxal 5'-phosphate in the cytosol. Pyridoxamine 5'-phosphate oxidase (EC 1.4.3.5), encoded by G_PROKKA_00068.
- L-Alanine + Pyridoxal 5'-phosphate -> Pyridoxamine 5'-phosphate + Pyruvate in the cytosol. Alanine transaminase, encoded by G_PROKKA_00669.
- D-Lactate + NAD+ <-> H+ + NADH + Pyruvate in the cytosol. D-lactate dehydrogenase (EC 1.1.1.28), encoded by G_PROKKA_00753.
- CoA + NAD+ + Pyruvate -> Acetyl-CoA + CO2 + NADH in the cytosol. Pyruvate dehydrogenase (EC 2.3.1.12), encoded by G_PROKKA_00179 or (G_PROKKA_00179 and G_PROKKA_00180) or (G_PROKKA_00179 and G_PROKKA_01509).
- Acetyl-CoA + D-Glucosamine 1-phosphate -> N-Acetyl-D-glucosamine 1-phosphate + CoA + H+ in the cytosol. Glucosamine-1-phosphate N-acetyltransferase (EC 2.3.1.157), encoded by G_PROKKA_01625.
- N-Acetyl-D-glucosamine 6-phosphate <-> N-Acetyl-D-glucosamine 1-phosphate in the cytosol. Phosphoacetylglucosamine mutase (EC 5.4.2.3), no gene assigned.
- N-Acetyl-D-glucosamine 1-phosphate + H+ + UTP -> Diphosphate + UDP-N-acetyl-D-glucosamine in the cytosol. UDP-N-acetylglucosamine diphosphorylase (EC 2.7.7.23), encoded by G_PROKKA_01625.
- Phosphoenolpyruvate + UDP-N-acetyl-D-glucosamine -> Phosphate + UDP-N-acetyl-3-O-(1-carboxyvinyl)-D-glucosamine in the cytosol. UDP-N-acetylglucosamine 1-carboxyvinyltransferase (EC 2.5.1.7), encoded by G_PROKKA_00997.
- H+ + NADPH + UDP-N-acetyl-3-O-(1-carboxyvinyl)-D-glucosamine -> NADP+ + UDP-N-acetylmuramate in the cytosol. UDP-N-acetylenolpyruvoylglucosamine reductase (EC 1.3.1.98), encoded by G_PROKKA_00328.
- L-Alanine + ATP + UDP-N-acetylmuramate -> ADP + H+ + Phosphate + UDP-N-acetylmuramoyl-L-alanine in the cytosol. UDP-N-acetylmuramoyl-L-alanine synthetase (EC 6.3.2.8), encoded by G_PROKKA_00629.
- ATP + D-Glutamate + UDP-N-acetylmuramoyl-L-alanine -> ADP + H+ + Phosphate + UDP-N-acetylmuramoyl-L-alanyl-D-glutamate in the cytosol. UDP-N-acetylmuramoyl-L-alanyl-D-glutamate synthetase (EC 6.3.2.9), encoded by G_PROKKA_01450.
- Meso-2,6-Diaminoheptanedioate + ATP + UDP-N-acetylmuramoyl-L-alanyl-D-glutamate -> ADP + H+ + Phosphate + UDP-N-acetylmuramoyl-L-alanyl-D-gamma-glutamyl-meso-2,6-diaminopimelate in the cytosol. UDP-N-acetylmuramoyl-L-alanyl-D-glutamyl-meso-2,6-diaminopimelate synthetase (EC 6.3.2.13), encoded by G_PROKKA_01519.
- D-Alanyl-D-alanine + ATP + UDP-N-acetylmuramoyl-L-alanyl-D-gamma-glutamyl-meso-2,6-diaminopimelate -> ADP + H+ + Phosphate + UDP-N-acetylmuramoyl-L-alanyl-D-glutamyl-meso-2,6-diaminopimeloyl-D-alanyl-D-alanine in the cytosol. UDP-N-acetylmuramoyl-L-alanyl-D-glutamyl-meso-2,6-diaminopimeloyl-D-alanyl-D-alanine synthetase (EC 6.3.2.10), encoded by G_PROKKA_01521.
- L-alanine-D-glutamate-meso-2,6-diaminoheptanedioate + ATP + UDP-N-acetylmuramate -> ADP + H+ + Phosphate + UDP-N-acetylmuramoyl-L-alanyl-D-gamma-glutamyl-meso-2,6-diaminopimelate in the cytosol. UDP-N-acetylmuramate:L-alanyl-gamma-D-glutamyl-meso-diaminopimelate ligase, encoded by G_PROKKA_01109.
- L-alanine-D-glutamate-meso-2,6-diaminoheptanedioate-D-alanine + ATP + UDP-N-acetylmuramate -> ADP + H+ + Phosphate + UDP-N-acetylmuramoyl-L-alanyl-D-gamma-glutamyl-meso-2,6-diaminopimelate-D-alanine in the cytosol. UDP-N-acetylmuramate:L-alanyl-gamma-D-glutamyl-meso-diaminopimelate-D-alanine ligase, encoded by G_PROKKA_01109.
- H2O + UDP-N-acetylmuramoyl-L-alanyl-D-gamma-glutamyl-meso-2,6-diaminopimelate-D-alanine -> D-Alanine + UDP-N-acetylmuramoyl-L-alanyl-D-gamma-glutamyl-meso-2,6-diaminopimelate in the cytosol. UDP-N-acetylmuramoyl-L-alanyl-D-gamma-glutamyl-meso-2,6-diaminopimelate-D-alanine L,D-carboxypeptidase, encoded by G_PROKKA_00843.
- 2 D-Alanine + ATP <-> ADP + D-Alanyl-D-alanine + H+ + Phosphate in the cytosol. D-alanine-D-alanine ligase (reversible) (EC 6.3.2.4), encoded by G_PROKKA_00628.
- L-Alanine <-> D-Alanine in the cytosol. Alanine racemase (EC 5.1.1.1), encoded by G_PROKKA_00335 or G_PROKKA_00491.
- D-Alanine + FAD + H2O -> FADH2 + Ammonium + Pyruvate in the cytosol. D-Amino acid dehydrogenase (EC 1.4.99.1), encoded by G_PROKKA_02090.
- H+ + Pyruvate + Lipoamide -> CO2 + S-Acetyldihydrolipoamide in the cytosol. Pyruvate dehydrogenase (lipoamide) (EC 1.2.4.1), encoded by G_PROKKA_00179.
- CoA + Pyruvate -> Acetyl-CoA + Formate in the cytosol. Pyruvate formate lyase (EC 2.3.1.54), encoded by G_PROKKA_02231.
- Acetoacetyl-CoA + Acetyl-CoA + H2O -> CoA + H+ + Hydroxymethylglutaryl CoA C27H39N7O20P3S in the cytosol. Hydroxymethylglutaryl CoA synthase (ir) (EC 2.3.3.10), no gene assigned.
- Hydroxymethylglutaryl CoA C27H39N7O20P3S -> Acetoacetate + Acetyl-CoA in the cytosol. Hydroxymethylglutaryl-CoA lyase (EC 4.1.3.4), encoded by G_PROKKA_01179.
- Acetoacetate + Succinyl-CoA -> Acetoacetyl-CoA + Succinate in the cytosol. 3-oxoacid CoA-transferase (Succinyl-CoA: acetoacetate) (EC 2.8.3.5), encoded by G_PROKKA_00513 or (G_PROKKA_00512 and G_PROKKA_00513).
- Acetoacetyl-CoA + H+ + NADH <-> NAD+ + S 3 Hydroxybutyryl CoA in the cytosol. 3 hydroxyacyl CoA dehydrogenase  acetoacetyl CoA, encoded by G_PROKKA_01232.
- Acetoacetyl-CoA + CoA -> 2 Acetyl-CoA in the cytosol. 3-ketoacyl-CoA thiolase (EC 2.3.1.9), encoded by G_PROKKA_00311 or G_PROKKA_00946 or G_PROKKA_00952.
- Acetyl-CoA + L-Homoserine <-> CoA + O Acetyl L homoserine in the cytosol. Homoserine O trans acetylase (EC 2.3.1.31), encoded by G_PROKKA_01820 and G_PROKKA_01821.
- Acetyl-CoA + Hexanoate (n-C6:0) -> Acetate + Hexanoyl-CoA (n-C6:0CoA) in the cytosol. Acetyl-CoA:hexanoate-CoA transferase (EC 2.8.3.8), encoded by G_PROKKA_00513.
- FAD + Hexanoyl-CoA (n-C6:0CoA) <-> FADH2 + Trans-Hex-2-enoyl-CoA in the cytosol. Acyl-CoA dehydrogenase (hexanoyl-CoA) (EC 1.3.99.3), encoded by G_PROKKA_00005 or G_PROKKA_00764.
- H2O + Hexanoyl-CoA (n-C6:0CoA) -> CoA + H+ + Hexanoate (n-C6:0) in the cytosol. Fatty-acid-CoA thioesterase (hexanoate), encoded by G_PROKKA_01387.
- 3-Methyl-2-oxobutanoate + Acetyl-CoA + H2O -> 3-Carboxy-3-hydroxy-4-methylpentanoate + CoA + H+ in the cytosol. 2-isopropylmalate synthase (EC 2.3.3.13), encoded by G_PROKKA_00748.
- 2-Isopropylmaleate + H2O <-> 3-Carboxy-3-hydroxy-4-methylpentanoate in the cytosol. 2-isopropylmalate hydratase (EC 4.2.1.33), encoded by G_PROKKA_02163 or (G_PROKKA_00499 and G_PROKKA_00500) or (G_PROKKA_02163 and G_PROKKA_02164).
- Acetyl-CoA + H+ + Malonyl-[acyl-carrier protein] -> Acetoacetyl-ACP + CO2 + CoA in the cytosol. Beta-ketoacyl-ACP synthase (2) (EC 2.3.1.180), encoded by G_PROKKA_00466.
- Acetyl-CoA + L-Serine <-> O-Acetyl-L-serine + CoA in the cytosol. Serine O-acetyltransferase (EC 2.3.1.30), encoded by G_PROKKA_00361.
- O-Acetyl-L-serine + Hydrogen sulfide -> Acetate + L-Cysteine + H+ in the cytosol. Cysteine synthase (EC 2.5.1.65), encoded by G_PROKKA_00374 or G_PROKKA_01173.
- L-Cysteine + Dethiobiotin -> L-Alanine + Biotin + 2 H+ in the cytosol. Biotin synthase (ala-L producing), encoded by G_PROKKA_01537.
- 3-Methyl-2-oxobutanoate + L-Alanine -> Pyruvate + L-Valine in the cytosol. Valine-pyruvate aminotransferase (EC 2.6.1.66), encoded by G_PROKKA_01431.
- CoA + H+ + Pyruvate + Flavodoxin (oxidized) - obsolete -> Acetyl-CoA + CO2 + Flavodoxin (reduced) - obsolete in the cytosol. Pyruvate flavodoxin oxidoreductase (EC 1.2.7.-, 1.2.7.1), encoded by G_PROKKA_01408 or G_PROKKA_01635.
- ATP + Flavodoxin (reduced) - obsolete -> DATP + H2O + Flavodoxin (oxidized) - obsolete in the cytosol. Ribonucleoside-triphosphate reductase (ATP) (flavodoxin), encoded by G_PROKKA_00285.
- H+ + NADPH + Flavodoxin (oxidized) - obsolete -> NADP+ + Flavodoxin (reduced) - obsolete in the cytosol. Flavodoxin reductase (NADPH) (EC 1.19.1.1, 1.19.1.), encoded by G_PROKKA_00285 or G_PROKKA_01408 or G_PROKKA_01635.
- GTP + Flavodoxin (reduced) - obsolete -> DGTP + H2O + Flavodoxin (oxidized) - obsolete in the cytosol. Ribonucleoside-triphosphate reductase (GTP) (flavodoxin), encoded by G_PROKKA_00285.
- CTP + Flavodoxin (reduced) - obsolete -> DCTP + H2O + Flavodoxin (oxidized) - obsolete in the cytosol. Ribonucleoside-triphosphate reductase (CTP) (flavodoxin), encoded by G_PROKKA_00285.
- UTP + Flavodoxin (reduced) - obsolete -> DUTP + H2O + Flavodoxin (oxidized) - obsolete in the cytosol. Ribonucleoside-triphosphate reductase (UTP) (flavodoxin), encoded by G_PROKKA_00285.
- CoA + Pyruvate + 2 Oxidized ferredoxin -> Acetyl-CoA + CO2 + H+ + 2 Reduced ferredoxin in the cytosol. Pyruvate-ferredoxin oxidoreductase (EC 1.2.7.1, 1.2.7.11), no gene assigned.
- 2 H+ + Nitrate + 2 Reduced ferredoxin -> H2O + Nitrite + 2 Oxidized ferredoxin in the cytosol. Ferredoxin-nitrate reductase (EC 1.7.7.2), encoded by G_PROKKA_02185.
- ATP + H2O + Pyruvate -> AMP + 2 H+ + Phosphoenolpyruvate + Phosphate in the cytosol. Phosphoenolpyruvate synthase (EC 2.7.9.2), encoded by G_PROKKA_00181.
- N-Acetyl-D-mannosamine + H2O + Phosphoenolpyruvate -> N-Acetylneuraminate + Phosphate in the cytosol. N-Acetylneuraminate pyruvate-lyase (EC 2.5.1.56), encoded by G_PROKKA_01762.
- N-Acetylneuraminate -> N-Acetyl-D-mannosamine + Pyruvate in the cytosol. N-Acetylneuraminate lyase (EC 4.1.3.3), no gene assigned.
- N-Acetyl-D-mannosamine + ATP -> N-Acetyl-D-mannosamine 6-phosphate + ADP + H+ in the cytosol. N-acetyl-D-mannosamine kinase (EC 2.7.1.60), no gene assigned.
- N-Acetyl-D-mannosamine 6-phosphate <-> N-Acetyl-D-glucosamine 6-phosphate in the cytosol. N-acetylmannosamine 6-phosphate epimerase (EC 5.1.3.9), no gene assigned.
- D-Erythrose 4-phosphate + H2O + Phosphoenolpyruvate -> 2-Dehydro-3-deoxy-D-arabino-heptonate 7-phosphate + Phosphate in the cytosol. 3-deoxy-D-arabino-heptulosonate 7-phosphate synthetase (EC 2.5.1.54), encoded by G_PROKKA_00078.
- 2-Dehydro-3-deoxy-D-arabino-heptonate 7-phosphate -> 3-Dehydroquinate + Phosphate in the cytosol. 3-dehydroquinate synthase (EC 4.2.3.4), encoded by G_PROKKA_01271.
- 3-Dehydroquinate -> 3-Dehydroshikimate + H2O in the cytosol. 3-dehydroquinate dehydratase, irreversible (EC 4.2.1.10), encoded by G_PROKKA_00105.
- 3-Dehydroshikimate + H+ + NADPH <-> NADP+ + Shikimate in the cytosol. Shikimate dehydrogenase (EC 1.1.1.282), encoded by G_PROKKA_00613.
- ATP + Shikimate -> ADP + H+ + Shikimate 5-phosphate in the cytosol. Shikimate kinase (EC 2.7.1.71), encoded by G_PROKKA_01270.
- Phosphoenolpyruvate + Shikimate 5-phosphate <-> 5-O-(1-Carboxyvinyl)-3-phosphoshikimate + Phosphate in the cytosol. 3-phosphoshikimate 1-carboxyvinyltransferase (EC 2.5.1.19), encoded by G_PROKKA_00158.
- 5-O-(1-Carboxyvinyl)-3-phosphoshikimate -> Chorismate + Phosphate in the cytosol. Chorismate synthase (EC 4.2.3.5), encoded by G_PROKKA_00482.
- Chorismate + L-Glutamine -> Anthranilate + L-Glutamate + H+ + Pyruvate in the cytosol. Anthranilate synthase (EC 4.1.3.27), encoded by G_PROKKA_00546 or G_PROKKA_00547 or G_PROKKA_00720 or (G_PROKKA_00546 and G_PROKKA_00547) or (G_PROKKA_00546 and G_PROKKA_00720).
- Anthranilate + 5-Phospho-alpha-D-ribose 1-diphosphate -> Diphosphate + N-(5-Phospho-D-ribosyl)anthranilate in the cytosol. Anthranilate phosphoribosyltransferase (EC 2.4.2.18), encoded by G_PROKKA_00546 or G_PROKKA_00547 or G_PROKKA_00721.
- N-(5-Phospho-D-ribosyl)anthranilate -> 1-(2-Carboxyphenylamino)-1-deoxy-D-ribulose 5-phosphate in the cytosol. Phosphoribosylanthranilate isomerase (irreversible) (EC 5.3.1.24), encoded by G_PROKKA_01244.
- 1-(2-Carboxyphenylamino)-1-deoxy-D-ribulose 5-phosphate + H+ -> C'-(3-Indolyl)-glycerol 3-phosphate + CO2 + H2O in the cytosol. Indole-3-glycerol-phosphate synthase (EC 4.1.1.48), encoded by G_PROKKA_00722.
- C'-(3-Indolyl)-glycerol 3-phosphate + L-Serine -> Glyceraldehyde 3-phosphate + H2O + L-Tryptophan in the cytosol. Tryptophan synthase (indoleglycerol phosphate) (EC 4.2.1.20), encoded by G_PROKKA_01247 or G_PROKKA_01249 or (G_PROKKA_01247 and G_PROKKA_01249).
- D-Fructose 1,6-bisphosphate <-> Dihydroxyacetone phosphate + Glyceraldehyde 3-phosphate in the cytosol. Fructose-bisphosphate aldolase (EC 4.1.2.13), encoded by G_PROKKA_00101.
- Glycerol 3-phosphate + NADP+ <-> Dihydroxyacetone phosphate + H+ + NADPH in the cytosol. Glycerol-3-phosphate dehydrogenase (NADP) (EC 1.1.1.94), encoded by G_PROKKA_00680.
- Dihydroxyacetone phosphate -> Methylglyoxal + Phosphate in the cytosol. Methylglyoxal synthase (EC 4.2.3.3), encoded by unknown gene.
- H+ + Methylglyoxal + NADH -> D-Lactaldehyde + NAD+ in the cytosol. D-Lactaldehyde:NAD+ 1-oxidoreductase (EC 1.1.1.79), no gene assigned.
- Reduced glutathione + D-Lactaldehyde + NAD+ <-> H+ + (R)-S-Lactoylglutathione + NADH in the cytosol. D-Lactaldehyde NAD+ oxidoreductase (glutathione-formylating), encoded by G_PROKKA_01629.
- H2O + (R)-S-Lactoylglutathione -> Reduced glutathione + H+ + D-Lactate in the cytosol. Hydroxyacylglutathione hydrolase (EC 3.1.2.6), encoded by G_PROKKA_00478 or G_PROKKA_01242.
- 2 Reduced glutathione + Hydrogen peroxide -> Oxidized glutathione + 2 H2O in the cytosol. Glutathione peridoxase (EC 1.11.1.9), encoded by G_PROKKA_02102.
- Reduced glutathione + Methylglyoxal -> (R)-S-Lactoylglutathione in the cytosol. Lactoylglutathione lyase (EC 4.4.1.5), encoded by G_PROKKA_01902.
- 2 Reduced glutathione + S-Sulfo-L-cysteine -> L-Cysteine + Oxidized glutathione + H+ + Sulfite in the cytosol. S-sulfo-L-cysteine sulfite lyase, no gene assigned.
- L-Cysteine -> L-Alanine + Sulfur in the cytosol. Cysteine desulfurase, encoded by G_PROKKA_00137.
- Dethiobiotin + 2 Sulfur <-> Biotin + Hydrogen sulfide in the cytosol. Biotin synthase (EC 2.8.1.6), no gene assigned.
- S-Adenosyl-L-methionine + Dethiobiotin + Sulfur -> Biotin + 5'-Deoxyadenosine + H+ + L-Methionine in the cytosol. Biotin synthase (EC 2.8.1.6), encoded by G_PROKKA_01537.
- D-4'-Phosphopantothenate + CTP + L-Cysteine -> N-((R)-4-Phosphopantothenoyl)-L-cysteine + CDP + H+ + Phosphate in the cytosol. Phosphopantothenate-cysteine ligase (EC 6.3.2.5), encoded by G_PROKKA_00992.
- N-((R)-4-Phosphopantothenoyl)-L-cysteine + H+ -> CO2 + Pantetheine 4'-phosphate in the cytosol. Phosphopantothenoylcysteine decarboxylase (EC 4.1.1.36), encoded by G_PROKKA_00992.
- ATP + H+ + Pantetheine 4'-phosphate -> Dephospho-CoA + Diphosphate in the cytosol. Pantetheine-phosphate adenylyltransferase (EC 2.7.7.3), encoded by G_PROKKA_01314.
- ATP + Dephospho-CoA -> ADP + CoA + H+ in the cytosol. Dephospho-CoA kinase (EC 2.7.1.24), encoded by G_PROKKA_01498.
- ATP + CMP <-> ADP + CDP in the cytosol. Cytidylate kinase (CMP) (EC 2.7.4.25), encoded by G_PROKKA_00874.
- ATP + CDP <-> ADP + CTP in the cytosol. Nucleoside-diphosphate kinase (ATP:CDP) (EC 2.7.4.6), encoded by G_PROKKA_01213.
- CTP + H+ + 1,2-dioctadecanoyl-sn-glycerol 3-phosphate -> CDP-1,2-dioctadecanoylglycerol + Diphosphate in the cytosol. CDP-diacylglycerol synthetase (n-C18:0) (EC 2.7.7.41), encoded by G_PROKKA_00032.
- CDP-1,2-dioctadecanoylglycerol + Glycerol 3-phosphate -> CMP + H+ + Phosphatidylglycerophosphate (dioctadecanoyl, n-C18:0) in the cytosol. Phosphatidylglycerol synthase (n-C18:0) (EC 2.7.8.5), encoded by G_PROKKA_01363.
- H2O + Phosphatidylglycerophosphate (dioctadecanoyl, n-C18:0) -> Phosphatidylglycerol (dioctadecanoyl, n-C18:0) + Phosphate in the cytosol. Phosphatidylglycerol phosphate phosphatase (n-C18:0) (EC 3.1.3.27), encoded by G_PROKKA_01624.